Fatty Acid Beta Oxidation, Decreased
Key event 1528, AOP-Wiki

Level of organisation: Molecular
Component: process fatty acid beta-oxidation (GO:0006635), action decreased
Upstream events: Decreased, PPARalpha transactivation of gene expression
Downstream events: Decreased, Ketogenesis (production of ketone bodies)
Taxa (evidence): human (high), mouse (high)
Life stages: Adult, reproductively mature (high)
Sex: Male (high), Female (high)

Part of:
- Antagonist binding to PPARα leading to body-weight loss (AOP 6, as key event)

How it works:
PPARα acts as a positive transcriptional regulator for many of the genes involved in peroxisomal and mitochondrial fatty acid beta oxidation as well as genes involved in the pre- and post-processing of fatty acids in peroxisomal pathways (Desvergne and Wahili 1999, Kersten 2014). Thus, decreased PPARα nuclear signaling results in decreased transcriptional expression of genes that are regulated by PPARα, and subsequently, decreased expression of the coded proteins and enzymes that ultimately decreased fatty acid metabolism within peroxisomes and mitochondria. In PPARα knock-out mice, fatty acid oxidation capacity was decreased in well fed, rested mice and the reduced fatty acid oxidation capacity was greatly exacerbated during exercise challenge or 24h starvation (Muoio et al 2002).
Genes Involved: The first gene target identified for PPARα was Acyl-CoA oxidase (Acox1, Dreyer et al 1992) which represents the first enzyme in peroxisomal long-chain fatty acid oxidation (Kersten 2014) and is also the rate-limiting enzyme in this pathway (Desvergne and Wahili 1999). In addition to Acox1, a variety of additional enzymes involved in peroxisomal fatty acid metabolism are under transcriptional control of PPARα transactivation including enzymes that facilitate fatty acid uptake into the peroxisome (Abcd1, Abcd2 and Abcd 3), conversion of acyl-CoA/acetyl-CoA to acyl-carnitine/acetyl-carnitine (Crot/Crat), and conversion of acyl-CoAs back to fatty acids via thioesterases (Acots, as reviewed in Kersten 2014). PPARalpha also has transcriptional control over enzymes downstream of Acox1 in the peroxisomal beta-oxidation of acyl-CoA pathway including L-bifunctional enzyme (Ehhadh), D-bifunctional enzyme (Hsd17b4), and peroxisomal 3-ketoacyl-CoA thiolase activity (Acaa1a, Acaa1b, as reviewed in Kersten 2014). All of these genes are potential targets for screening affects within this KE.
As reviewed in Kersten (2014), the genes (and associated functions) regulated by PPARα in the mitochondrial processing of fatty acids include the following: (1) Import of acyl-CoAs into the mitochondria is facilitated by PPARα-induced increases in expression of carnitine palmitoyl-transferases 1a, 1b, and 1 (Cpt1a, Cpt1b, Cpt2) and acyl-carnitine translocase (Slc25a20; Brandt et al 1998, Mascaro et al 1998, Feige et al 2010). (2) The first step of mitochondrial beta-oxidation is catalyzed by length-specific acyl-CoA hydrogenases (Acadvl, Acadl, Acadm, Acads; Aoyama et al 1998, Gulick et al 1994). (3) The three subsequent steps in mitochondrial beta-oxidation that successively release acetyl-CoAs from the hydrocarbon chain are catalyzed by the mitochondrial trifunctional enzyme (Hadha and Hadhb). These enzymes are replaced upon progressive chain shortening by Hadh and Acaa2. (4) the final PPARalpha targets include Eci1, Eci2, Decr1, and Hsd17b10 which convert unsaturated and 2-methlylated aclyl-CoAs into intermediates of beta-oxidation (Sanderson et al 2008, Aoyama et al 1998).
Metabolism Affected: Peroxisomes participate in a variety of lipid metabolic pathways including the beta-oxidation of very long-straight chain (<20 C in length) or branched –chain acyl-CoAs (Lazarow 1978, Kersten 2014). The peroxisomal beta-oxidation pathway is not directly coupled to the electron transport chain and oxidative phosporylation, therefore the first oxidation reaction transforms energy to heat (H2O2 production) while in the second step, energy is captured in the metabolically accessible form of high-energy electrons in NADH (Mannaerts and Van Veldhoven 1993, Desvergne and Wahli 1999). The peroxisomal beta-oxidation pathway provides fatty acid chain shortening where two carbons are removed in each round of oxidation in the form of acetyl-CoA (Desvergne and Wahli 1999). The acetyl-CoA monomers serve as fundamental units for metabolic energy production (ATP) via the citric acid cycle followed by electron-transport chain mediated oxidative phosphorylation (Nelson and Cox, 2000A) as well as serve as the fundamental units for energy storage via gluconeogenesis (Nelson and Cox, 2000B) and lipogenesis (Nelson and Cox, 2000C). The shortened chain fatty acids (<20C) can then be transported to the mitochondria to undergo mitochondrial beta-oxidation for complete metabolism of the carbon substrate for cellular energy production (Desvergne and Wahli 1999).
Mitochondrial processing of fatty acids involves: (1) Import of short, medium and long chain fatty acids (<C20) acyl-CoAs into the mitochondria by carnitine palmitoyl-transferases 1a, 1b, and 1 (Cpt1a, Cpt1b, Cpt2) and acyl-carnitine translocase (Slc25a20, Brandt et al 1998; Mascaro et al 1998, Kersten et al 2014). (2) The first step of beta-oxidation catalyzed by the length-specific acyl-CoA hydrogenases (Acadvl, Acadl, Acadm, Acads; Aoyama et al 1998, Gulick et al 1994, Kersten et al 2014). (3) The three subsequent steps in mitochondrial beta-oxidation that successively release acetyl-CoAs from the hydrocarbon chain are catalyzed by the mitochondrial trifunctional enzyme (Hadha and Hadhb, Kersten et al 2014). These enzymes are replaced upon progressive chain shortening by Hadh and Acaa2 (Kersten et al 2014). (4) The conversion of unsaturated and 2-methylated acetyl-CoAs into intermediates of beta-oxidation are catalyzed by Eci1, Eci2, Decr1, and Hsd17b10 (Sanderson et al 2008, Aoyama et al 1998, Kersten et al 2014). Interestingly, tissue-specific differences in sensitivity to PPARα knock out have been observed in mice where fatty acid oxidation was markedly impaired in liver and heart tissues whereas skeletal muscle was largely unaffected due to seven-fold increased abundance of PPARδ in skeletal muscle tissue (Muoio et al 2007). Redundancy in regulation of genes involved in fatty acid metabolism across PPARα, PPARβ, PPARδ, and PPARγ are known in canonical signaling pathways (KEGG Pathway map03320) where metabolic responses are coordinated across the iso-types with whole-organism-level effects on insulin sensitivity, body fat, and body weight (Harrington et al 2007).

How it is measured or detected:
Beta oxidation of fatty acids in mitochondria was measured using mouse liver homogenates where a radio-labeled fatty acid substrate was reacted for 30 minutes and then centrifuged to separate reaction products for fractional radioactivity measurements in Aoyama et al (1998). Comparative measures of reaction products were also performed where potassium cyanide was added to the reaction mixture to inhibit mitochondrial beta oxidation activity to normalize the contribution of mitochondrial enzymatic reactions to the overall reaction product (Aoyama et al 1998). In Muoio et al (2002), capacity for beta oxidation of fatty acids in serum was determined by measuring the nonesterified fatty acids and transcript expression was quantified using RT-qPCR. Harrington et al (2007) administered agonists for the various PPARs and PPARpan (affecting all PPARs simultaneously) used ex vivo quantification of PPAR-induced fatty acid oxidation of 14C-labeled fatty acids to CO2.
A variety of transcript expression assays have been used to demonstrate the effect of PPARα signaling inhibition on downstream transcript expression (see literature cited above for specific methods within each investigation). Investigation of PPARα transcriptional targets (especially those involved in fatty acid metabolism) have been conducted via variety of methods, with RT-qPCR being the benchmark standard (Kersten 2014 and Feige et al 2010). Spectroscopic analysis of the characteristic absorption bands for fatty acid substrates and fatty acid beta oxidation products were examined for peroxisomal fractions purified from rat livers by differential and of equilibrium density centrifugation (Lazarow 1978). Additionally, NAD reduction assays were conducted for acyl-CoA substrates with varying chain lengths where increased oxidation was observed for substrates with long chain length relative to short chain acyl-CoAs (Lazarow 1978).
Brandt et al (1998) investigated concentration response effects of Oleate, Decanoate and Hexanoate fatty acid chains on mitochondrial carnitine palmitoyl-transferases I (M-CPT I) expression using promoter-reporter plasmid MCPT.Luc.1025 reporter transfected into rat neonate cardiac myocytes. Human M-CPT I was investigate using an analogous method (Brandt et al 1998). Expression of human medium chain acyl-CoA dehydrogenase (MCAD) was investigated using a MCAD.luc.1054 reporter transfected into HepG2 cells in response to fatty acids with various chain lengths (Gulick et al 1994). Investigation of various enzymes involved in hepatic fatty acid metabolism described in Aoyama et al (1998) were investigated using Western immunoblot quantitiation.

Taxonomic applicability:
The domain of applicability includes human (as reviewed in Brandt et al 1998, Evans et al 2004, Gulick et al 1994, Kersten 2014 and Desvergne and Wahli 1999; various product labels for fibrate drugs available at the US FDA), rat (as measured by Lazarow 1978) and mouse (as reviewed in Kersten 2014 and Desvergne and Wahli 1999). Fatty acid oxidation in response to various PPAR agonists administered in mouse and human skeletal muscle tissues using in vitro assays showed the same response profiles among species (Muoio et al 2002). Results from Rakshanderhroo et al (2009) showed that PPARα transactivation caused unique transcriptional expression profiles between human and mouse, however expression for genes involved in lipid metabolism tended to be the most conserved among species. (IMPORTANT NOTE: The results from Rakshanderhroo et al (2009) should be viewed with caution given that primary hepatocytes were obtained from 1 mouse per strain, only.) Interestingly, PPARα-humanized mice exposed to the PPARα agonist Wy-14643 showed no hepatocellular proliferation compared to wild type mice, but both humanized and wild types showed the same capacity for induction of peroxisomal and mitochondrial fatty acid metabolizing enzymes and resultant decreases of blood-serum trigycerides (Cheung et al 2004). (IMPORTANT NOTE: The use of wild type versus mice with humanized PPARα for extrapolating species-to-species differences should be viewed with caution. Humanized receptor is not likely to interact with the same cofactors in mice relative to humans and the regulatory grammars may differ between among species that may further complicate the biochemistry.)

References:
Aoyama, T., Peters, J.M., Iritani, N., Nakajima, T., Furihata, K., Hashimoto, T., et al., 1998. Altered constitutive expression of fatty acid-metabolizing enzymes in mice lacking the peroxisome proliferator-activated receptor alpha (PPARalpha). Journal of Biological Chemistry 273:5678e5684.
Brandt, J.M., Djouadi, F., Kelly, D.P., 1998. Fatty acids activate transcription of the muscle carnitine palmitoyltransferase I gene in cardiac myocytes via the peroxisome proliferator-activated receptor alpha. Journal of Biological Chemistry 273:23786e23792.
Cheung, C., Akiyama, T.E., Ward, J.M., Nicol, C.J., Feigenbaum, L., Vinson, C., Gonzalez, F.J., 2004. Diminished hepatocellular proliferation in mice humanized for the nuclear receptor peroxisome proliferator-activated receptor alpha. Cancer Res. 64, 3849-3854.
Desvergne B, Wahli W (1999) Peroxisome proliferator-activated receptors: nuclear control of metabolism. Endocrine Reviews 20(5): 649-688.
Gulick, T., Cresci, S., Caira, T., Moore, D.D., Kelly, D.P., 1994. The peroxisome proliferator-activated receptor regulates mitochondrial fatty acid oxidative enzyme gene expression. Proceedings of the National Academy of Sciences of the United States of America 91:11012e11016.
Harrington, W.W., C, S.B., J, G.W., N, O.M., J, G.B., D, C.L., W, R.O., M, C.L., D, M.I., 2007. The Effect of PPARalpha, PPARdelta, PPARgamma, and PPARpan Agonists on Body Weight, Body Mass, and Serum Lipid Profiles in Diet-Induced Obese AKR/J Mice. PPAR research 2007, 97125.
Kersten S. 2014. Integrated physiology and systems biology of PPARα. Molecular Metabolism 2014, 3(4):354-371.
Lazarow PB: Rat liver peroxisomes catalyze the beta oxidation of fatty acids. J Biol Chem 1978, 253(5):1522-1528.
Mannaerts GP, Van Veldhoven PP 1993 Metabolic role of mammalian peroxisomes. In: Gibson G, Lake B (eds) Peroxisomes: Biology and Importance in Toxicology and Medicine. Taylor & Francis, London, pp 19–62.
Mascaro, C., Acosta, E., Ortiz, J.A., Marrero, P.F., Hegardt, F.G., Haro, D., 1998. Control of human muscle-type carnitine palmitoyltransferase I gene transcription by peroxisome proliferator-activated receptor. Journal of Biological Chemistry 273:8560e8563.
Muoio, D.M., MacLean, P.S., Lang, D.B., Li, S., Houmard, J.A., Way, J.M., Winegar, D.A., Corton, J.C., Dohm, G.L., Kraus, W.E., 2002. Fatty acid homeostasis and induction of lipid regulatory genes in skeletal muscles of peroxisome proliferator-activated receptor (PPAR) alpha knock-out mice. Evidence for compensatory regulation by PPAR delta. J. Biol. Chem. 277, 26089-26097.
Nelson DL, Cox MM 2000A. The Citric Acid Cycle. Lehninger Principles of Biochemistry. 3rd Edition. Worth Publishers. New York, NY. p567-592.
Nelson DL, Cox MM 2000B. Carbohydrate Biosynthesis. Lehninger Principles of Biochemistry. 3rd Edition. Worth Publishers. New York, NY. p722-764.
Nelson DL, Cox MM 2000C. Lipid Biosynthesis. Lehninger Principles of Biochemistry. 3rd Edition. Worth Publishers. New York, NY. p770-814.
Rakhshandehroo, M., Hooiveld, G., Muller, M., Kersten, S., 2009. Comparative analysis of gene regulation by the transcription factor PPARalpha between mouse and human. PLoS One 4, e6796.
Sanderson, L.M., de Groot, P.J., Hooiveld, G.J., Koppen, A., Kalkhoven, E., Muller, M., et al., 2008. Effect of synthetic dietary triglycerides: a novel research paradigm for nutrigenomics. PLoS One 3:e1681.